Pathway figure: Reactive oxygen species (ROS) impact on T cell activation
Paper: T Cell Metabolism in Cancer Immunotherapy. Halil-Ibrahim Aksoylar, et al. Immunometabolism. ;2(3):e200020. PMC7341973, Figure 2
Possible Homo sapiens genes, matched automatically to the figure's text: TRA, TRB, TRD, TRG, CD3E, CD3D, CD3G, CD247, CYBB, HRAS, KRAS, NRAS, MAPK14, MAPK3, MAPK8, MAPK11, MAPK13, MAPK12, MAPK1, MAPK9, MAPK10, DUOX1, PLA2G1B, PLA2G2A, PLA2G5, PLA2G10, PLA2G2D, PLA2G2E, PLA2G3, PLA2G2F, PLA2G12A, PLA2G4D, PLA2G2C, PLA2G4A, PLA2G7, PLA2G6, PLA2G4C, PLA2G12B, ALOX5, NFKB1, NFKB2, REL, RELA, RELB, IL2, CD28

Caption: T cell receptor (TCR) signaling regulates ROS production by inducing distinct pathways, including phosphorylation of MAPKs cascade, activation of the proximal Duox1 and increase in protein kinase C (PKC)-dependent activation of NADPH oxidase. Co-stimulatory signaling through CD28 activates the PI3K pathway, which generates ROS in the conversion of arachidonic acid intermediates. Moderate levels of superoxide radical (O2•−) and hydrogen peroxide (H2O2) enhance IL-2 transcription, through NFAT nuclear localization, promoting T cell proliferation and activation. ROS induce Nrf2 translocation to the nucleus to regulate antioxidant response element (ARE)-dependent genes. Excessive ROS production results in activation-induced cell death (AICD) or ferroptosis.
